One subsystem of OptFlux repository model GSMN-TB, a genome-scale metabolic model of Mycobacterium tuberculosis H37Rv: 1 reaction.
The model file names no subsystems; reactions are grouped by the subsystem or pathway that their identifiers have in BiGG, VMH, KEGG or MetaCyc, so a group may be only a fragment of its pathway.

1. Phosphate acyltransferase
   0.334 MYCOLIPANOIC-ACP + 0.668 MYCOLIPENOYL-ACP + 0.668 MYCOLIPDIENOYL-ACP + 0.334 TRE6P → POLYACYLTREHALOSE + 1.67 ACP  (cytosol)
   Genes: unknown gene

Subsystem: Cell Wall/Membrane/Envelope Metabolism